DNASE1L3 mutation
KEGG variant 1776v1, Homo sapiens
Type: Loss of function
Gene: DNASE1L3  deoxyribonuclease gamma isoform 1 precursor

## Variations
* mutations; OmimVar: 602244

## Networks
* CGAS-STING signaling (nt06520)

## Diseases
* Systemic lupus erythematosus (H00080)

## References
* Motwani M et al. DNA sensing by the cGAS-STING pathway in health and disease. Nat Rev Genet 20:657-674 (2019) doi:10.1038/s41576-019-0151-1
